Reaction: 1-Eicosadienoylglycerophosphocholine (Delta 11,14) [side 1] = 1-Eicosadienoylglycerophosphocholine (Delta 11,14) [side 2]
Mass and charge balanced. Transport between compartments.
Compounds:
- 1-Eicosadienoylglycerophosphocholine (Delta 11,14) (MNXM744809; biggM:pcholeic_hs), C28H55NO7P, charge 1, SMILES CCCCC/C=C\C/C=C\CCCCCCCCCC(=O)OCC(O)COP(=O)(O)OCC[N+](C)(C)C

The same reaction in each source database:
- BiGG: 1-Eicosadienoylglycerophosphocholine (Delta 11,14) [model boundary] = 1-Eicosadienoylglycerophosphocholine (Delta 11,14) [extracellular]
- BiGG: 1-Eicosadienoylglycerophosphocholine (Delta 11,14) [cytosol] = 1-Eicosadienoylglycerophosphocholine (Delta 11,14) [extracellular]

Names: Exchange of 1-Eicosadienoylglycerophosphocholine (Delta 11, 14); Transport of 1-Eicosadienoylglycerophosphocholine (Delta 11, 14), Vescicular

Source identifiers: BiGG EX_pcholeic_hs_e, BiGG PCHOLEIC_HSt1e
MetaNetX MNXR156968
